MNXR180399: Glycolate Oxidase

Reaction: 2 glycolate + O2 = 2 glyoxylate + 2 H2O
Mass and charge balanced.
Compounds:
- glycolate (MNXM222; chebi:29805), C2H3O3, charge -1, SMILES O=C([O-])CO
- O2 (MNXM735438; chebi:15379), O2, charge 0, SMILES O=O
- glyoxylate (MNXM69; chebi:36655), C2HO3, charge -1, SMILES O=CC(=O)[O-]
- H2O (WATER; mnx:WATER), H2O, charge 0, SMILES [H]O[H]
EC numbers: 1.1.3.15 ((S)-2-hydroxy-acid oxidase)

The same reaction in each source database:
- ModelSEED rxn33878 (Glycolate Oxidase; JM_Cre_135): 0.5 O2 + Glycolate = H2O + Glyoxalate
